Comparative analysis of differential gene expression indicates divergence in ontogenetic strategies of leaves in two conifer genera
Comparative analysis of differential gene expression indicates divergence in ontogenetic strategies of leaves in two conifer genera. Cynthia Webster, et al. Ecol Evol. 2022 Feb;12(2):e8611. PMC8848466, F6

P. cembroides gene interaction network. Juvenile (orange circle) versus adult (purple circle) differentially expressed genes (via reference organism Arabidopsis thaliana) associated with cuticle and cell wall synthesis, development, and the phenylpropanoid pathway (grouped under dashed lines) collectively run through GeneMANIA. Related genes (gray circle) and co‐expression interactions (purple), genetic interactions (green), physical interactions (pink), predicted interactions (orange), shared protein domains (teal), and co‐localization interactions (blue) are represented. The fold change significance of the eight down‐regulated and 78 up‐regulated genes is depicted by the increased color saturation from the midpoint of zero to −9.32 and 9.32

Candidate Homo sapiens genes, from OCR of the figure and alias matching: FSD2, IRX1, IRX3, PGA4
